Betaine biosynthesis via choline pathway in Staphylococcus aureus (strain JH1)

Class: Amine and polyamine biosynthesis

Sub-pathway: betaine aldehyde from choline (cytochrome c reductase route)
Step 1 of 1: Oxygen-dependent choline dehydrogenase, gene betA (SaurJH1_2688), UniProt A6U4Z2, EC 1.1.99.1, 1.2.1.8
  choline + A = betaine aldehyde + AH2 [RHEA:17433]
  betaine aldehyde + NAD(+) + H2O = glycine betaine + NADH + 2 H(+) [RHEA:15305]
  Cofactors: FAD
  Evidence for the pathway: by sequence model
